MNXR205627: reaction in the MetaNetX namespace

Reaction: Aflatoxin B1 Dialdehyde = aflatoxin B1 C(8)-monoaldehyde
Not balanced or not checked.

The same reaction in each source database:
- VMH HMR_7025: Aflatoxin B1 Dialdehyde => 1,2,3,4-Tetrahydro-Alpha,7-Dihydroxy-Beta-(Hydroxymethyl)-9-Methoxy-3,4-Dioxocyclopenta[C][1]Benzopyran-6-Propanal
